Candidate Homo sapiens genes, from OCR of the figure and alias matching: NLRP3, CDH1, GPX4

Caption: Mechanisms of targeting the Nrf2/HO-1 axis for the treatment of IBD. (a) Nrf2/HO-1 activates a series of signaling pathways targeting inflammation, such as the NF-κB pathway and the NLRP3 pathway, to reduce the levels of inflammatory factors, such as IL-6, TNF-α, and IL-1β, as well as inducing the production of antioxidant enzymes, such as SOD and GSH, to reduce the oxidative stress caused by the aggravation of ROS and to attenuate the pathologic inflammatory response of the intestine. (b) Activation of the Nrf2/HO-1 axis improves the intestinal microbiota, promotes the growth of beneficial bacteria, inhibits the colonization of pathogenic bacteria, increases the expression level of tight junction proteins, such as intestinal occludin, claudin-1, and ZO-1, and maintains the integrity of the intestinal epithelial barrier. (c) Activation of Nrf2/HO-1 upregulates GPX4 expression, inhibits oxidative stress and iron overload, and reduces ROS production, thereby inhibiting intracellular iron death and exerting anti-inflammatory effects
Paper: Mechanism of Action and Therapeutic Implications of Nrf2/HO-1 in Inflammatory Bowel Disease. Lingling Yuan, et al. Antioxidants (Basel). 2024 Aug;13(8). PMC11351392, F3
Pathway figure: Targeting the Nrf2/HO-1 axis for the treatment of IBD
